# REX1BD
Organism: Homo sapiens
Identifier: Q96EN9
Protein name: Required for excision 1-B domain-containing protein

Regulation collected from pathway and interaction resources:
- Binding partners, no direction known: MDFI [HPRD, HuRI, IntAct, SPIKE; PMID 16189514, 19060904, 32296183]

Intercellular roles and location: intracellular